An enzyme

Reaction:
  1-deoxy-11beta-hydroxypentalenate + NAD+ = 1-deoxy-11-oxopentalenate + NADH + H+

Reactions in KEGG:
  1-Deoxy-11beta-hydroxypentalenate + NAD+ <=> 1-Deoxy-11-oxopentalenate + NADH + H+ (R10156)

Substrates:
  1-deoxy-11beta-hydroxypentalenate; NAD+

Products:
  1-deoxy-11-oxopentalenate; NADH; H+

Pathways:
  Biosynthesis of various antibiotics (map00998)
  Metabolic pathways (map01100)
  Biosynthesis of secondary metabolites (map01110)

The enzyme described above: 1-deoxy-11beta-hydroxypentalenate dehydrogenase
EC 1.1.1.340
Class: Oxidoreductases > Acting on the CH-OH group of donors > With NAD+ or NADP+ as acceptor
Systematic name: 1-deoxy-11beta-hydroxypentalenate:NAD+ oxidoreductase
Also called: 1-deoxy-11beta-hydroxypentalenic acid dehydrogenase; ptlF (gene name); penF (gene name)

Comment:
  Isolated from the bacterium Streptomyces avermitilis and present in many other Streptomyces species. Part of the pathway for pentalenolactone biosynthesis.

Orthologs:
  1-deoxy-11beta-hydroxypentalenate dehydrogenase (ptlF, K17747)

History:
  EC 1.1.1.340 created 2012

References:
  You Z et al. Pentalenolactone biosynthesis: Molecular cloning and assignment of biochemical function to PtlF, a short-chain dehydrogenase from Streptomyces avermitilis, and identification of a new biosynthetic intermediate. Arch Biochem Biophys 459:233-40 (2007) PMID:17178094
